A glycan

[Properties]
  Mass: 910.8
  Composition: (GlcNAc)2 (Man)3

Name of this glycan: (GlcNAc)2 (Man)3
KEGG glycan G01560
